DIDS
KEGG compound C11591
Also called: 4,4'-Diisothiocyanostilbene-2,2'-disulfonic acid

Properties:
- Formula: C16H10N2O6S4
- Exact mass: 453.9422
- Mol weight: 454.53

Classification:
- Lipids > PK  Polyketides > PK13 Aromatic polyketides > PK1309 Diphenyl ethers, biphenyls, dibenzyls and stilbenes

Cross-references:
- CAS: 53005-05-3
- PubChem: 13756
- ChEBI: 4286
- LIPIDMAPS: LMPK13090003
- PDB-CCD: 4DS[PDBj]
- NIKKAJI: J228.028K
